SoxY-Thiocysteine-Sulfate (cpd36869) in ModelSEED biochemistry

formula C3H5NO4R2S3, charge 0; SMILES *[NH2+][C@@H](CSSS(=O)(=O)[O-])C(*)=O

Synonyms: a [SoxY protein]-S-sulfosulfanyl-L-cysteine

MetaCyc SoxY-Thiocysteine-Sulfate

Formed in:
- 3 H2O + 6 Cytochromes-C-Oxidized + SoxY-S-S-Thiocysteine <=> 7 H+ + 6 Cytochromes-C-Reduced + SoxY-Thiocysteine-Sulfate (rxn41674, EC 1.8.2.6)
- H2S2O3 + 2 Cytochromes-C-Oxidized + L-Cysteine-Desulfurases <=> 2 H+ + 2 Cytochromes-C-Reduced + SoxY-Thiocysteine-Sulfate (rxn45544)
Consumed in:
- H2O + SoxY-Thiocysteine-Sulfate <=> Sulfate + H+ + C15812 (rxn42821, EC 3.1.6.20)